Data on one enzyme class from the literature (BRENDA) (part 2 of 2)
Natural substrates and products in Escherichia coli JE 5505: a phosphoglycerolipid + an [apolipoprotein]-S-1,2-diacyl-sn-glyceryl-L-cysteine -> a 1-lyso-phosphoglycerolipid + a [lipoprotein]-N-acyl-S-1,2-diacyl-sn-glyceryl-L-cysteine [Gupta 1991]
Natural substrates and products in Acinetobacter baumannii AB5075-UW: a phosphoglycerolipid + an [apolipoprotein]-S-1,2-diacyl-sn-glyceryl-L-cysteine -> a 1-lyso-phosphoglycerolipid + a [lipoprotein]-N-acyl-S-1,2-diacyl-sn-glyceryl-L-cysteine [Gwin 2018]
Natural substrates and products in Acinetobacter baylyi ATCC 33305 / Acinetobacter baylyi BD413: a phosphoglycerolipid + an [apolipoprotein]-S-1,2-diacyl-sn-glyceryl-L-cysteine -> a 1-lyso-phosphoglycerolipid + a [lipoprotein]-N-acyl-S-1,2-diacyl-sn-glyceryl-L-cysteine [Gwin 2018]

Enzyme: EC 2.3.1.269: apolipoprotein N-acyltransferase.
Protein in Escherichia coli JE 5505: studied in [Gupta 1991]
Protein in Acinetobacter baumannii AB5075-UW: A0A090B6R9 [Gwin 2018]
Protein in Acinetobacter baylyi ATCC 33305 / Acinetobacter baylyi BD413: lnt (Q6FF00) [Gwin 2018]

References:
[Gupta 1991] Gupta, S.; Wu, H. Identification and subcellular localization of apolipoprotein N-acyltransferase in Escherichia coli (1991), FEMS Microbiol. Lett., 78, 37-41 .
[Gwin 2018] Gwin, C.M.; Prakash, N.; Christian Belisario, J.; Haider, L.; Rosen, M.L.; Martinez, L.R.; Rigel, N.W. The apolipoprotein N-acyl transferase Lnt is dispensable for growth in Acinetobacter species (2018), Microbiology, 164, 1547-1556 .